DesR regulon
Bacillus pumilus SAFR-032, RegPrecise 3

Biological process: Cold shock response
Regulator family: LuxR
Regulator locus tag: BPUM_2590
Regulog: DesR - Bacillales
Regulator type: Transcription factor
Regulation mode: repressor
Size: 3 genes in 1 operons
Method: comparative genomics reconstruction; positions are relative to the first gene's start codon

Regulated operons:
Operon des-desK-desR
  Site: ATGACAA-(0)-ATGTCAT at -102 (score 7.9)
  des (BPUM_2588): Fatty-acid desaturase (EC 1.14.99.-)
  desK (BPUM_2589): Two-component sensor histidine kinase
  desR (BPUM_2590): Two-component response regulator of cold shock, OmpR family
